Fatty Acid Synthesis
Organism: Homo sapiens
SIGNOR pathway: SIGNOR-FattyAcidSynthesis

Causal relations, from stimulus to outcome:
1. SLC25A1 (Tricarboxylate transport protein, mitochondrial) [receptor] up-regulates the quantity of citrate(3-) (small molecule) by relocalization.
  Evidence (PMID 29651165; Homo sapiens): SLC25A1, a mitochondrial carrier that promotes the flux of citrate/isocitrate across the mitochondria, in exchange for the entry of cytosolic malate
2. (S)-malate(2-) (small molecule) up-regulates the quantity of pyruvate (small molecule) as its precursor.
  Evidence (PMID 33064660; Homo sapiens): Malic enzyme 1 (ME1) is a cytosolic protein that catalyzes the conversion of malate to pyruvate while concomitantly generating NADPH from NADP.
3. (S)-malate(2-) (small molecule) up-regulates the quantity of oxaloacetate(2-) (small molecule) as its precursor.
  Evidence (PMID 24068518; Homo sapiens): Malate is dehydrogenated to produce oxaloacetate by the enzyme Malate Dehydrogenase. In this reaction NAD is converted to NADH2. Oxaloacetate formed in this reaction reacts with acetyl-CoA to form citrate in order to start another round of the citric acid cycle
4. very long-chain (R)-3-hydroxyacyl-CoA(4-) (small molecule) up-regulates the quantity of very long-chain 2,3-trans-enoyl CoA(4-) (small molecule) as its precursor.
  Evidence (PMID 18554507; Homo sapiens): Very long-chain fatty acids are produced through a four-step cycle. Mammals have four candidates, HACD1-4, based on sequence similarities to the recently identified yeast Phs1, although HACD3 and HACD4 share relatively weak similarity. We demonstrate that all four of these human proteins are indeed 3-hydroxyacyl-CoA dehydratases.We also established that the HACD proteins interact with ELOVL proteins. Our analyses have completed the identification of mammalian enzymes responsible for the entire VLCFA elongation cycle.
5. ACACB (Acetyl-CoA carboxylase 2) up-regulates the quantity of malonyl-CoA (small molecule) by chemical modification.
  Evidence (PMID 20952656; Homo sapiens): ACC catalyzes the carboxylation of acetyl-CoA to malonyl-CoA, the rate-limiting and first committed step in de novo fatty acid biosynthesis. Two isoforms of ACC exist in mammals, ACC1 and ACC2, and both enzymes function to carboxylate acetyl-CoA to form malonyl-CoA
6. FADS1 (Acyl-CoA (8-3)-desaturase) up-regulates the quantity of arachidonoyl-CoA (small molecule) by chemical modification.
  Evidence (PMID 15189125; Homo sapiens): Fatty acid desaturases introduce a double bond in a specific position of long-chain fatty acids, and are conserved across kingdoms. Three desaturases, Delta9, Delta6, and Delta5, are present in humans. Delta-9 catalyzes synthesis of monounsaturated fatty acids. Oleic acid, a main product of Delta9 desaturase, is the major fatty acid in mammalian adipose triglycerides, and is also used for phospholipid and cholesteryl ester synthesis. Delta-6 and Delta5 desaturases are required for the synthesis of highly unsaturated fatty acids (HUFAs), which are mainly esterified into phospholipids and contribute to maintaining membrane fluidity.
7. FADS2 (Acyl-CoA 6-desaturase) up-regulates the quantity of arachidonoyl-CoA (small molecule) by chemical modification.
  Evidence (PMID 15189125; Homo sapiens): Fatty acid desaturases introduce a double bond in a specific position of long-chain fatty acids, and are conserved across kingdoms. Three desaturases, Delta9, Delta6, and Delta5, are present in humans. Delta-9 catalyzes synthesis of monounsaturated fatty acids. Oleic acid, a main product of Delta9 desaturase, is the major fatty acid in mammalian adipose triglycerides, and is also used for phospholipid and cholesteryl ester synthesis. Delta-6 and Delta5 desaturases are required for the synthesis of highly unsaturated fatty acids (HUFAs), which are mainly esterified into phospholipids and contribute to maintaining membrane fluidity.
8. ACSL1 (Long-chain-fatty-acid--CoA ligase 1) up-regulates the quantity of palmitoyl-CoA (small molecule) by chemical modification.
  Evidence (PMID 21242590; Homo sapiens): Long-chain acyl-CoA synthetases (ACSLs) catalyze the thioesterification of long-chain FAs into their acyl-CoA derivatives. On the other hand, overexpression of ACSL1 resulted in large increases in oleoyl-CoA synthesis and palmitoyl-CoA synthesis in SMC lysates (Fig. 4A).
9. MDH1 (Malate dehydrogenase, cytoplasmic) up-regulates the quantity of oxaloacetate(2-) (small molecule) by chemical modification.
  Evidence (PMID 24068518; Homo sapiens): Malate is dehydrogenated to produce oxaloacetate by the enzyme Malate Dehydrogenase. In this reaction NAD is converted to NADH2. Oxaloacetate formed in this reaction reacts with acetyl-CoA to form citrate in order to start another round of the citric acid cycle
10. ME1 (NADP-dependent malic enzyme) up-regulates the quantity of NADPH(4-) (small molecule) by chemical modification.
  Evidence (PMID 24769394; Homo sapiens): The major NADPH-producing enzymes in the cell are glucose-6-phosphate dehydrogenase (G6PD) and 6-phosphogluconate dehydrogenase (6PGD) in the pentose phosphate pathway (PPP), malic enzyme (ME) in the pyruvate cycling pathway, and isocitrate dehydrogenase (IDH) in the tricarboxylic acid (TCA) cycle
11. ME1 up-regulates the quantity of pyruvate (small molecule) by chemical modification.
  Evidence (PMID 33064660; Homo sapiens): Malic enzyme 1 (ME1) is a cytosolic protein that catalyzes the conversion of malate to pyruvate while concomitantly generating NADPH from NADP.
12. FASN (Fatty acid synthase) up-regulates the quantity of long-chain fatty acid anion (small molecule) by chemical modification.
  Evidence (PMID 15507492; Homo sapiens): Human fatty acid synthase (FAS) is a complex homodimeric (552-kDa) enzyme that regulates the de novo biosynthesis of long-chain fatty acids. This cytosolic enzyme catalyzes the formation of 16 carbon (C16) palmitate, from acetyl-coenzyme A (acetyl-CoA) and malonyl-coenzyme A (malonyl-CoA) in the presence of NADPH.
13. FASN down-regulates the quantity of NADPH(4-) (small molecule) by chemical modification.
  Evidence (PMID 15507492; Homo sapiens): Human fatty acid synthase (FAS) is a complex homodimeric (552-kDa) enzyme that regulates the de novo biosynthesis of long-chain fatty acids. This cytosolic enzyme catalyzes the formation of 16 carbon (C16) palmitate, from acetyl-coenzyme A (acetyl-CoA) and malonyl-coenzyme A (malonyl-CoA) in the presence of NADPH.
14. FASN up-regulates the quantity of hexadecanoic acid (small molecule) by chemical modification.
  Evidence (PMID 12689621; Homo sapiens): An organizational model for animal FAS was proposed in which the two subunits depicted in domains I, II, and III were arranged in an antiparallel fashion, thereby generating two sites for palmitate synthesis. Initiation of the series of condensation reactions leading to the production of palmitic acid requires the translocation of one acetyl and seven malonyl moieties, from CoA thioester to the phosphopantetheine thiol of the ACP domain.
15. ACLY (ATP-citrate synthase) up-regulates the quantity of acetyl-CoA (small molecule) by chemical modification.
  Evidence (PMID 19286649; Homo sapiens): ATP citrate lyase (ACL) is a cytosolic enzyme that catalyzes the synthesis of acetyl-CoA and oxaloacetate using citrate, CoA, and ATP as substrates and Mg(2+) as a necessary cofactor.
16. ACLY up-regulates the quantity of oxaloacetate(2-) (small molecule) by chemical modification.
  Evidence (PMID 19286649; Homo sapiens): ATP citrate lyase (ACL) is a cytosolic enzyme that catalyzes the synthesis of acetyl-CoA and oxaloacetate using citrate, CoA, and ATP as substrates and Mg(2+) as a necessary cofactor.
17. ACACA (Acetyl-CoA carboxylase 1) up-regulates the quantity of malonyl-CoA (small molecule) by chemical modification.
  Evidence (PMID 20952656; Homo sapiens): ACC catalyzes the carboxylation of acetyl-CoA to malonyl-CoA, the rate-limiting and first committed step in de novo fatty acid biosynthesis. Two isoforms of ACC exist in mammals, ACC1 and ACC2, and both enzymes function to carboxylate acetyl-CoA to form malonyl-CoA
18. FADS6 (Fatty acid desaturase 6) up-regulates the quantity of arachidonoyl-CoA (small molecule) by chemical modification.
  Evidence (PMID 15189125; Homo sapiens): Fatty acid desaturases introduce a double bond in a specific position of long-chain fatty acids, and are conserved across kingdoms. Three desaturases, Delta9, Delta6, and Delta5, are present in humans. Delta-9 catalyzes synthesis of monounsaturated fatty acids. Oleic acid, a main product of Delta9 desaturase, is the major fatty acid in mammalian adipose triglycerides, and is also used for phospholipid and cholesteryl ester synthesis. Delta-6 and Delta5 desaturases are required for the synthesis of highly unsaturated fatty acids (HUFAs), which are mainly esterified into phospholipids and contribute to maintaining membrane fluidity.
19. ACSL5 (Long-chain-fatty-acid--CoA ligase 5) up-regulates the quantity of long-chain fatty acyl-CoA(4-) (small molecule) by chemical modification.
  Evidence (PMID 24269233; Homo sapiens): ACSs catalyze the conversion of FAs to their active form acyl-CoAs. The human genome codes for 26 ACS isozymes, which are classified into six subfamilies based on their substrate specificities toward the chain length of FAs and on sequence similarity
20. FADS3 (Fatty acid desaturase 3) up-regulates the quantity of arachidonoyl-CoA (small molecule) by chemical modification.
  Evidence (PMID 15189125; Homo sapiens): Fatty acid desaturases introduce a double bond in a specific position of long-chain fatty acids, and are conserved across kingdoms. Three desaturases, Delta9, Delta6, and Delta5, are present in humans. Delta-9 catalyzes synthesis of monounsaturated fatty acids. Oleic acid, a main product of Delta9 desaturase, is the major fatty acid in mammalian adipose triglycerides, and is also used for phospholipid and cholesteryl ester synthesis. Delta-6 and Delta5 desaturases are required for the synthesis of highly unsaturated fatty acids (HUFAs), which are mainly esterified into phospholipids and contribute to maintaining membrane fluidity.
21. HACD (protein family: HACD1, HACD4, HACD2, HACD3) up-regulates the activity of ELOVL (protein family) by binding.
  Evidence (PMID 18554506): Very long-chain fatty acids are produced through a four-step cycle. Mammals have four candidates, HACD1-4, based on sequence similarities to the recently identified yeast Phs1, although HACD3 and HACD4 share relatively weak similarity. We demonstrate that all four of these human proteins are indeed 3-hydroxyacyl-CoA dehydratases.We also established that the HACD proteins interact with ELOVL proteins. Our analyses have completed the identification of mammalian enzymes responsible for the entire VLCFA elongation cycle.
22. HACD (protein family) up-regulates the quantity of very long-chain 2,3-trans-enoyl CoA(4-) (small molecule) by chemical modification.
  Evidence (PMID 18554507; Homo sapiens): Very long-chain fatty acids are produced through a four-step cycle. Mammals have four candidates, HACD1-4, based on sequence similarities to the recently identified yeast Phs1, although HACD3 and HACD4 share relatively weak similarity. We demonstrate that all four of these human proteins are indeed 3-hydroxyacyl-CoA dehydratases.We also established that the HACD proteins interact with ELOVL proteins. Our analyses have completed the identification of mammalian enzymes responsible for the entire VLCFA elongation cycle.
23. acetyl-CoA (small molecule) up-regulates the quantity of malonyl-CoA (small molecule) as its precursor.
  Evidence (PMID 20952656; Homo sapiens): ACC catalyzes the carboxylation of acetyl-CoA to malonyl-CoA, the rate-limiting and first committed step in de novo fatty acid biosynthesis. Two isoforms of ACC exist in mammals, ACC1 and ACC2, and both enzymes function to carboxylate acetyl-CoA to form malonyl-CoA
24. pyruvate (small molecule) up-regulates the activity of Citric_Acid_Cycle (phenotype) (indirect).
  Evidence (PMID 18613815; Homo sapiens): Pyruvate carboxylase (PC) is a biotin-containing enzyme that catalyses the HCO3−- and MgATP-dependent carboxylation of pyruvate to form oxaloacetate. This is a very important anaplerotic reaction, replenishing oxaloacetate withdrawn from the Krebs cycle for various pivotal biochemical pathways.
25. palmitoyl-CoA (small molecule) up-regulates the quantity of 3-hydroxyoctadecanoyl-CoA (small molecule) as its precursor.
  Evidence (PMID 31616255; Homo sapiens): The ELOVL family of enzymes in mammals is comprised of seven members that all reside in the endoplasmic reticulum (ER) and are thought to form a multimeric complex. Together, the ELOVL family is responsible for the elongation of saturated and unsaturated fatty acids.Fatty acid elongation occurs by cycling through a four step process (condensation, reduction, dehydration, and reduction), with two carbon atoms added through each cycle.
26. malonyl-CoA (small molecule) up-regulates the quantity of hexadecanoic acid (small molecule) as its precursor.
  Evidence (PMID 15507492; Homo sapiens): Human fatty acid synthase (FAS) is a complex homodimeric (552-kDa) enzyme that regulates the de novo biosynthesis of long-chain fatty acids. This cytosolic enzyme catalyzes the formation of 16 carbon (C16) palmitate, from acetyl-coenzyme A (acetyl-CoA) and malonyl-coenzyme A (malonyl-CoA) in the presence of NADPH.
27. malonyl-CoA (small molecule) up-regulates the quantity of long-chain fatty acid anion (small molecule) as its precursor.
  Evidence (PMID 15507492; Homo sapiens): Human fatty acid synthase (FAS) is a complex homodimeric (552-kDa) enzyme that regulates the de novo biosynthesis of long-chain fatty acids. This cytosolic enzyme catalyzes the formation of 16 carbon (C16) palmitate, from acetyl-coenzyme A (acetyl-CoA) and malonyl-coenzyme A (malonyl-CoA) in the presence of NADPH.
28. malonyl-CoA (small molecule) down-regulates CPT1A by binding.
  Evidence (PMID 17452323; Homo sapiens): Carnitine palmitoyltransferase 1 (CPT1) catalyzes the conversion of palmitoyl-CoA to palmitoylcarnitine in the presence of l-carnitine, thus facilitating the entry of fatty acids to mitochondria, in a process that is physiologically inhibited by malonyl-CoA
29. hexadecanoic acid (small molecule) up-regulates the quantity of palmitoyl-CoA (small molecule) as its precursor.
  Evidence (PMID 21242590; Homo sapiens): Long-chain acyl-CoA synthetases (ACSLs) catalyze the thioesterification of long-chain FAs into their acyl-CoA derivatives. On the other hand, overexpression of ACSL1 resulted in large increases in oleoyl-CoA synthesis and palmitoyl-CoA synthesis in SMC lysates (Fig. 4A).
30. citrate(3-) (small molecule) up-regulates the quantity of oxaloacetate(2-) (small molecule) as its precursor.
  Evidence (PMID 19286649; Homo sapiens): ATP citrate lyase (ACL) is a cytosolic enzyme that catalyzes the synthesis of acetyl-CoA and oxaloacetate using citrate, CoA, and ATP as substrates and Mg(2+) as a necessary cofactor.
31. long-chain fatty acid anion (small molecule) up-regulates the quantity of long-chain fatty acyl-CoA(4-) (small molecule) as its precursor.
  Evidence (PMID 24269233; Homo sapiens): ACSs catalyze the conversion of FAs to their active form acyl-CoAs. The human genome codes for 26 ACS isozymes, which are classified into six subfamilies based on their substrate specificities toward the chain length of FAs and on sequence similarity
32. long-chain fatty acyl-CoA(4-) (small molecule) up-regulates the quantity of arachidonoyl-CoA (small molecule) as its precursor.
  Evidence (PMID 15189125; Homo sapiens): Fatty acid desaturases introduce a double bond in a specific position of long-chain fatty acids, and are conserved across kingdoms. Three desaturases, Delta9, Delta6, and Delta5, are present in humans. Delta-9 catalyzes synthesis of monounsaturated fatty acids. Oleic acid, a main product of Delta9 desaturase, is the major fatty acid in mammalian adipose triglycerides, and is also used for phospholipid and cholesteryl ester synthesis. Delta-6 and Delta5 desaturases are required for the synthesis of highly unsaturated fatty acids (HUFAs), which are mainly esterified into phospholipids and contribute to maintaining membrane fluidity.
33. ELOVL (protein family: ELOVL7, ELOVL1, ELOVL4, ELOVL6, ELOVL3, ELOVL2, ELOVL5) up-regulates the quantity of 3-hydroxyoctadecanoyl-CoA (small molecule) by chemical modification.
  Evidence (PMID 31616255; Homo sapiens): The ELOVL family of enzymes in mammals is comprised of seven members that all reside in the endoplasmic reticulum (ER) and are thought to form a multimeric complex. Together, the ELOVL family is responsible for the elongation of saturated and unsaturated fatty acids.Fatty acid elongation occurs by cycling through a four step process (condensation, reduction, dehydration, and reduction), with two carbon atoms added through each cycle.
34. CPT1A (Carnitine O-palmitoyltransferase 1, liver isoform) up-regulates the activity of Fatty_acid_oxidation (phenotype) (indirect).
  Evidence (PMID 31900483; Homo sapiens): As the key rate-limiting enzyme of FAO, carnitine palmitoyltransferase I (CPT1) regulates FAO and facilitates adaptation to the environment, both in health and in disease, including cancer. The CPT1 family of proteins contains 3 isoforms: CPT1A, CPT1B, and CPT1C. This review focuses on CPT1A, the liver isoform that catalyzes the rate-limiting step of converting acyl-coenzyme As into acyl-carnitines, which can then cross membranes to get into the mitochondria

Genes: ACACA, ACACB, ACLY, ACSL1, ACSL5, CPT1A, ELOVL1, ELOVL2, ELOVL3, ELOVL4, ELOVL5, ELOVL6, ELOVL7, FADS1, FADS2, FADS3, FADS6, FASN, HACD1, HACD2, HACD3, HACD4, MDH1, ME1, SLC25A1